Reactions and enzymes of one metabolic pathway
1. [DsrC]-S-sulfanyl-L-cysteine + oxidized electron carrier = [DsrC]-trisulfide + reduced two electron carrier
   enzyme: no enzyme assigned
   note: natural substrates, generic
   ids: MetaCyc RXN-21586
2. [DsrC]-trisulfide + H2O + NAD+ = sulfite + [DsrC protein]-dithiol + NADH + H+
   enzyme:  (EC 1.8.1.M5)
   note: natural substrates, protein
   ids: MetaCyc RXN-17803
3. [DsrE protein] persulfide + [DsrC protein]-dithiol = [DsrE protein]-L-cysteine + [DsrC]-S-sulfanyl-L-cysteine
   enzyme:  (EC 2.8.1)
   note: natural substrates, protein
   ids: MetaCyc RXN-11942
4. [TusA sulfur-carrier protein]-S-sulfanyl-L-cysteine + [DsrE protein]-L-cysteine = [DsrE protein] persulfide + [TusA]-L-cysteine
   enzyme:  (EC 2.8.1)
   note: natural substrates, protein
   ids: MetaCyc RXN-16435
5. [Rhd protein] persulfide + [TusA]-L-cysteine = [TusA sulfur-carrier protein]-S-sulfanyl-L-cysteine + [Rhd protein]-L-cysteine
   enzyme:  (EC 2.8.1)
   note: natural substrates, protein
   ids: MetaCyc RXN-16434
6. perthiol + [Rhd protein]-L-cysteine = thiol + [Rhd protein] persulfide
   enzyme:  (EC 2.8.1)
   note: natural substrates, protein
   ids: MetaCyc RXN-11941
7. intracellular S0 + thiol = intracellular S0 + perthiol
   enzyme: no enzyme assigned
   note: natural substrates
   ids: MetaCyc RXN-11940
Gene names in square brackets are Swiss-Prot proteins with that EC number.

Pathway: sulfur oxidation IV (intracellular sulfur) (MetaCyc pathway; reactions matched in BKMS-react)